Iso-C16:0 CoA (cpd15806) in ModelSEED biochemistry

formula C37H63N7O17P3S, charge -3, mass 1002.0

Formed in:
- ATP + CoA + H+ + fa6 <=> PPi + AMP + Iso-C16:0 CoA (rxn10407, EC 6.2.1.3)
Consumed in:
- 0.1 Palmitoyl-CoA + 0.03 strcoa + 0.03 Myristoyl-CoA + 0.01 1ag3p_BS + 0.07 Iso-C17:0 CoA + 0.17 Anteiso-C17:0 CoA + 0.01 Iso-C14:0 CoA + 0.2 Iso-C15:0 CoA + 0.34 Anteiso-C15:0 CoA + 0.05 Iso-C16:0 CoA <=> CoA + 0.01 1,2-diacyl-sn-glycerol 3-phosphate (rxn10403, EC 2.3.1.51)
- Glycerol-3-phosphate + 0.1 Palmitoyl-CoA + 0.03 strcoa + 0.03 Myristoyl-CoA + 0.07 Iso-C17:0 CoA + 0.17 Anteiso-C17:0 CoA + 0.01 Iso-C14:0 CoA + 0.2 Iso-C15:0 CoA + 0.34 Anteiso-C15:0 CoA + 0.05 Iso-C16:0 CoA <=> CoA + 0.84 H+ + 0.01 1ag3p_BS (rxn10410, EC 2.3.1.15)